3',6'-Dihydroxy-2',4,4'-trimethoxy-chalcone
KEGG compound C14894
Also called: 1-(3,6-Dihydroxy-2,4-dimethoxyphenyl)-3-(4-methoxyphenyl)-2-propen-1-one

Properties:
Formula: C18H18O6
Exact mass: 330.1103
Mol weight: 330.3319

Classification:
Lipids > PK  Polyketides > PK12 Flavonoids > PK1212 Chalcones and dihydrochalcones

Cross-references:
PubChem: 17395892
ChEBI: 79421
NIKKAJI: J2.790.397E
